Organism: Deinococcus geothermalis (strain DSM 11300 / CIP 105573 / AG-3a)

Sub-pathway: isopentenyl diphosphate from 1-deoxy-D-xylulose 5-phosphate
Step 2 of 6: 2-C-methyl-D-erythritol 4-phosphate cytidylyltransferase, gene ispD (Dgeo_0181), UniProt Q1J200, EC 2.7.7.60
  2-C-methyl-D-erythritol 4-phosphate + CTP + H(+) = 4-CDP-2-C-methyl-D-erythritol + diphosphate [RHEA:13429]
  Function: Catalyzes the formation of 4-diphosphocytidyl-2-C-methyl-D-erythritol from CTP and 2-C-methyl-D-erythritol 4-phosphate (MEP).
  Evidence for the pathway: by sequence model
Step 3 of 6: 4-diphosphocytidyl-2-C-methyl-D-erythritol kinase, gene ispE (Dgeo_0180), UniProt Q1J201, EC 2.7.1.148
  4-CDP-2-C-methyl-D-erythritol + ATP = 4-CDP-2-C-methyl-D-erythritol 2-phosphate + ADP + H(+) [RHEA:18437]
  Evidence for the pathway: by sequence model

Pathway: isopentenyl diphosphate biosynthesis via DXP pathway (isoprenoid biosynthesis) in Deinococcus geothermalis (strain DSM 11300 / CIP 105573 / AG-3a).
